MNXR206886: reaction in the MetaNetX namespace

Reaction: hydrogen sulfide (MNXM1366460) [side 1] + 3 a 2-demethylmenaquinone (MNXM739528) [side 2] + 3 H2O (WATER) [side 1] = 3 2-demethylmenaquinol-8 (MNXM558) [side 2] + sulfite (MNXM726339) [side 1]
Not balanced or not checked. Transport between compartments.
Compounds:
- hydrogen sulfide (MNXM1366460; chebi:29919), HS, charge -1, SMILES [H][S-]
- a 2-demethylmenaquinone (MNXM739528; chebi:28192), C15H14O2, charge 0, SMILES CC(C)=CCC1=CC(=O)C2=CC=CC=C2C1=O
- H2O (WATER; mnx:WATER), H2O, charge 0, SMILES [H]O[H]
- 2-demethylmenaquinol-8 (MNXM558; chebi:61873), C50H72O2, charge 0, SMILES CC(C)=CCC/C(C)=C/CC/C(C)=C/CC/C(C)=C/CC/C(C)=C/CC/C(C)=C/CC/C(C)=C/CC/C(C)=C/CC1=CC(O)=C2C=CC=CC2=C1O
- sulfite (MNXM726339; chebi:17359), O3S, charge -2, SMILES O=S([O-])[O-]

The same reaction in each source database:
- VMH SO3rDdmq: 2 h [extracellular] + 3 2-Demethylmenaquinol 8 [cytosol] + Sulfite [extracellular] => 3 Water [extracellular] + 3 2-Demethylmenaquinone 8 [cytosol] + Hydrogen sulfide [extracellular]
